Relations of Homo sapiens SAXO4 in Comparative Toxicogenomics Database, through Pathway Commons

SAXO4 is affected by 2,3,7,8-tetrachlorodibenzodioxine [PMID 19684285, 33387578]; FR900359 [PMID 37730182]; Licochalcone B [PMID 33647349]; acrylamide [PMID 28959563, 32763439]; benzo[a]pyrene [PMID 27901495, 32234424]; bis(2-ethylhexyl) phthalate [PMID 31163220]; iron dichloride [PMID 35984750]; silicon dioxide [PMID 25895662]; valproic acid [PMID 29154799].